A drug

## Properties
  Formula: C19H21N3O5
  Exact mass: 371.1481
  Mol weight: 371.39

## Efficacy
  Antihypertensive, Calcium channel blocker

## Diseases
  Hypertension

## Targets
  CACNA1-L

## Pathways of the targets
  Calcium signaling pathway (hsa04020)
  Cardiac muscle contraction (hsa04260)
  Adrenergic signaling in cardiomyocytes (hsa04261)
  Vascular smooth muscle contraction (hsa04270)

## Class
  Cardiovascular agent
  DG01575  Calcium channel blocker
  DG01496  Calcium channel L type blocker
  DG03231  Antihypertensive
  DG01928  Dihydropyridine calcium channel blocker

Name of this drug: Isradipine (USP/INN)
KEGG drug D00349
Also called: Dynacirc (TN)

## Classification
  Anatomical Therapeutic Chemical (ATC) classification > C CARDIOVASCULAR SYSTEM > C08 CALCIUM CHANNEL BLOCKERS > C08C SELECTIVE CALCIUM CHANNEL BLOCKERS WITH MAINLY VASCULAR EFFECTS > C08CA Dihydropyridine derivatives > C08CA03 Isradipine
  USP drug classification > Cardiovascular Agents > Calcium Channel Blocking Agents, Dihydropyridines > Isradipine
  Drug groups > Cardiovascular agent > DG01575  Calcium channel blocker > DG01496  Calcium channel L type blocker
  Drug groups > Cardiovascular agent > DG03231  Antihypertensive > DG01928  Dihydropyridine calcium channel blocker
  Drug classes > Cardiovascular agent > DG01928  Dihydropyridine calcium channel blocker
  Drug classes > Cardiovascular agent > DG03231  Antihypertensive
  Target-based classification of drugs > Ion channels > Voltage-gated ion channels > Calcium channels > CACNA1-L

## Comment
  Dihydropyridine derivative
  ATC code: C08CA03
  Product: D00349<US>

## Cross-references
  CAS: 75695-93-1
  PubChem: 7847415
  ChEBI: 6073
  LigandBox: D00349
  NIKKAJI: J33.142B
